EC 2.4.1.63: linamarin synthase (BRENDA)
Reaction: UDP-glucose + 2-hydroxy-2-methylpropanenitrile = UDP + linamarin
Class: Transferases > Glycosyltransferases > Hexosyltransferases
Synonyms: glucosyltransferase, uridine diphosphoglucose-ketone, UDP glucose ketone cyanohydrin glucosyltransferase, UDPglucose:ketone cyanohydrin beta-glucosyltransferase, uridine diphosphoglucose-ketone cyanohydrin glucosyltransferase
KEGG pathways: Biosynthesis of secondary metabolites; Cyanoamino acid metabolism
MetaCyc pathways: linamarin biosynthesis; lotaustralin biosynthesis

Protein:
- flax; Linum usitatissimum [Hahlbrock 1970]

Natural substrates and products:
- UDPglucose + acetone cyanohydrin -> UDP + linamarin (pathway in cyanogenic glucoside biosynthesis); Linum usitatissimum [Hahlbrock 1970]

Substrates and products:
- UDPglucose + 2-hydroxy-2-ethylbutanenitrile -> UDP + 2-(beta-D-glucopyranosyloxy)-2-ethylbutanenitrile; Linum usitatissimum [Hahlbrock 1970]
- UDPglucose + 2-hydroxy-2-methylbutanenitrile -> UDP + 2-(beta-D-glucopyranosyloxy)-2-methylbutanenitrile; Linum usitatissimum [Hahlbrock 1970]
- UDPglucose + 2-hydroxy-2-methylpropanenitrile -> UDP + linamarin (i.e. acetone cyanohydrin, the cyanohydrins of butanone and pentan-3-one may also be substrates, strict donor specificity, no activity with ADPglucose, CDPglucose, GDPglucose, IDPglucose or TDPglucose); Linum usitatissimum [Hahlbrock 1970]

Metals and ions:
- no requirement for Mg2+; Linum usitatissimum [Hahlbrock 1970]

Activators (+):
- no requirement for 2-mercaptoethanol or dithiothreitol, 0.01-100 mM; Linum usitatissimum [Hahlbrock 1970]

Inhibitors (-):
- MnCl2; Linum usitatissimum [Hahlbrock 1970]

Specific activity:
- 0.0238 µmol/min/mg; Linum usitatissimum [Hahlbrock 1970]

Source tissue:
- seedling; Linum usitatissimum [Hahlbrock 1970]

pH optimum:
- 8.6; Linum usitatissimum [Hahlbrock 1970]

pH range:
- 7.2-9.3 (approx. half-maximal activity at pH 7.2 and 9.3, due to substrate stability, Tris buffer is preferred over glycine-NaOH buffer); Linum usitatissimum [Hahlbrock 1970]

Temperature optimum:
- 30 °C (assay at); Linum usitatissimum [Hahlbrock 1970]

Stability:
- 2-mercaptoethanol stabilizes during purification; Linum usitatissimum [Hahlbrock 1970]

Storage:
- glycerol, ethanol, ammonium sulfate, DTT or albumin does not stabilize during storage at -18°C or room temperature; Linum usitatissimum [Hahlbrock 1970]

Purification:
- MnCl2, ammonium sulfate, DEAE-cellulose, Sephadex G-100; Linum usitatissimum [Hahlbrock 1970]

References:
[Hahlbrock 1970] Hahlbrock, K.; Conn, E.E. The biosynthesis of cyanogenic glycosides in higher plants. I. Purification and properties of a uridine diphosphate-glucose-ketone cyanohydrin beta-glucosyltransferase from Linum usitatissimum L (1970), J. Biol. Chem., 245, 917-922.